Curated chemical-gene interactions, Comparative Toxicogenomics Database
Organism: Homo sapiens

The compound results in decreased expression of protein:
- PABPC1, RPL32, RPS20, RPS6 (PMID 25940091)
- ULK1 (PMID 27629431)

The compound results in decreased phosphorylation of protein:
- EIF4EBP1 (PMID 25940091)
- MTOR (PMID 29650965)
- RPS6KB1 (PMID 21858812)

The compound results in increased phosphorylation of protein:
- EEF2 (PMID 25940091)

The compound results in increased expression of protein:
- F3 (PMID 25569083)

Interactions in context:
- the compound inhibits the reaction [[Bortezomib co-treated with Chloroquine] results in increased cleavage of CASP3 protein] (PMID 30482226)
- the compound inhibits the reaction [Chloroquine results in increased cleavage of CASP3 protein] (PMID 30482226)
- the compound inhibits the reaction [[Bortezomib co-treated with Chloroquine] results in increased expression of CEBPB protein alternative form] (PMID 30482226)
- the compound inhibits the reaction [Chloroquine results in increased expression of CEBPB protein alternative form] (PMID 30482226)
- the compound inhibits the reaction [[Bortezomib co-treated with Chloroquine] results in increased expression of DDIT3 protein] (PMID 30482226)
- the compound inhibits the reaction [[Chloroquine co-treated with Bortezomib] results in increased expression of DDIT3 protein] (PMID 30482226)
- the compound inhibits the reaction [Chloroquine results in increased expression of DDIT3 protein] (PMID 30482226)
- the compound inhibits the reaction [EGFR protein mutant form results in increased expression of FOXG1 mRNA] (PMID 26455392)
- the compound inhibits the reaction [EGFR protein mutant form results in increased expression of FOXG1 protein] (PMID 26455392)
- the compound inhibits the reaction [EGFR protein mutant form results in increased expression of SOX9 mRNA] (PMID 26455392)
- the compound inhibits the reaction [EGFR protein mutant form results in increased expression of SOX9 protein] (PMID 26455392)
- the compound promotes the reaction [EIF4EBP1 protein binds to 7-methylguanosine triphosphate] (PMID 25940091)
- the compound inhibits the reaction [EIF4G1 protein binds to 7-methylguanosine triphosphate] (PMID 25940091)
- the compound inhibits the reaction [EIF4G1 protein binds to PABPC1 mRNA] (PMID 25940091)
- the compound inhibits the reaction [EIF4G1 protein binds to RPL32 mRNA] (PMID 25940091)
- the compound inhibits the reaction [EIF4G1 protein binds to RPS20 mRNA] (PMID 25940091)
- the compound inhibits the reaction [EIF4G1 protein binds to RPS6 mRNA] (PMID 25940091)
- the compound inhibits the reaction [[MTOR protein binds to RAPTOR protein] which binds to LARP1 protein] (PMID 25940091)
- the compound promotes the reaction [LARP1 protein binds to PABPC1 mRNA] (PMID 25940091)
- the compound promotes the reaction [LARP1 protein binds to RPL32 mRNA] (PMID 25940091)
- the compound promotes the reaction [LARP1 protein binds to RPS20 mRNA] (PMID 25940091)
- the compound promotes the reaction [LARP1 protein binds to RPS6 mRNA] (PMID 25940091)
- LARP1 protein promotes the reaction [the compound results in decreased expression of RPL32 protein] (PMID 25940091)
- LARP1 protein promotes the reaction [the compound results in decreased expression of RPS20 protein] (PMID 25940091)
- LARP1 protein promotes the reaction [the compound results in decreased expression of RPS6 protein] (PMID 25940091)
- LARP1 protein results in increased susceptibility to the compound (PMID 25940091)

Effects on cell and tissue processes:
- the compound results in decreased activation of protein kinase B activity, in HEK293 Cells (PMID 25940091)
- the compound results in decreased cellular respiration, in Eye, Cell Line, Tumor (PMID 37730182)
- the compound inhibits the reaction [INS protein results in increased cholesterol biosynthetic process], in Prostate, Cell Line, Tumor (PMID 25720493)
- the compound inhibits the reaction [A2M protein modified form results in increased cholesterol metabolic process], in Prostate, Cell Line, Tumor (PMID 25720493)
- the compound inhibits the reaction [INS1 protein results in increased cholesterol metabolic process], in Prostate, Cell Line, Tumor (PMID 25720493)
- the compound inhibits the reaction [Glucose results in increased glycolytic process], in Eye, Cell Line, Tumor (PMID 37730182)
- the compound inhibits the reaction [A2M protein modified form results in increased lipid biosynthetic process], in Prostate, Cell Line, Tumor (PMID 25720493)
- the compound inhibits the reaction [INS protein results in increased lipid biosynthetic process], in Prostate, Cell Line, Tumor (PMID 25720493)
- the compound inhibits the reaction [A2M protein modified form results in increased phosphatidylcholine biosynthetic process], in Prostate, Cell Line, Tumor (PMID 25720493)
- the compound inhibits the reaction [INS protein results in increased phosphatidylcholine biosynthetic process], in Prostate, Cell Line, Tumor (PMID 25720493)
- the compound results in decreased positive regulation of translation, in HEK293 Cells (PMID 25940091)
- the compound results in decreased positive regulation of translation, in Lung, Cell Line, Tumor (PMID 27629431)
- LARP1 protein promotes the reaction [the compound results in decreased positive regulation of translation], in HEK293 Cells (PMID 25940091)
- the compound results in increased protein lipidation, in Liver, Cell Line, Tumor (PMID 21858812)
- the compound results in increased protein lipidation involved in autophagosome assembly, in Lung, Cell Line, Tumor (PMID 27629431)
- the compound inhibits the reaction [A2M protein modified form results in increased triglyceride biosynthetic process], in Prostate, Cell Line, Tumor (PMID 25720493)
- the compound inhibits the reaction [INS protein results in increased triglyceride biosynthetic process], in Prostate, Cell Line, Tumor (PMID 25720493)

Compound: 1-(4-(4-propionylpiperazin-1-yl)-3-(trifluoromethyl)phenyl)-9-(quinolin-3-yl)benzo(h)(1,6)naphthyridin-2(1H)-one (MeSH C553294)
